Candidate Homo sapiens genes, from OCR of the figure and alias matching: PRKAA1, ACLY, EP300
Candidate Mus musculus genes, from OCR of the figure and alias matching: Prkaa1, Cpt2, Acly, Ep300

Caption: Schematic diagram illustrating the effects and mechanisms of endothelial cell (EC) Prkaa1/AMPKα1 deficiency in mice on HFD‐induced metabolic syndrome. Deficiency of EC Prkaa1/AMPKα1 protects mice from HFD‐induced endothelial inflammation, macrophage infiltration into metabolic organs/tissue, and the development of metabolic syndrome. Mechanistically, excess nutrients increase expression and activity of endothelial PRKAA1/AMPKα1. The enhanced AMPKα1 up‐regulates EC metabolism including glycolysis and FAO, increases acetyl‐CoA production and, consequently, drives the transcription of inflammatory molecules via an epigenetic pathway
Paper: Endothelial AMPKα1/PRKAA1 exacerbates inflammation in HFD‐fed mice. Qiuhua Yang, et al. Br J Pharmacol. ;179(8):1661-1678. PMC9112062, F7
Pathway figure: Endothelial AMPKA1/PRKAA1 exacerbates inflammation in HFD‐fed mice
